# CKLF-like MARVEL transmembrane domain-containing protein 7
KEGG ortholog K28045
Symbol: CMTM7

Functional classification:
* KEGG Orthology (KO) > Brite Hierarchies > Protein families: genetic information processing > Membrane trafficking
* Membrane trafficking > Others > MARVEL domain-containing proteins

Genes in model organisms:
* Homo sapiens (human): CMTM7
* Mus musculus (house mouse): Cmtm7
* Rattus norvegicus (rat): Cmtm7
* Danio rerio (zebrafish): cmtm7

Cross-references:
* TC: 1.A.64.5.1

References:
* Chen ZH et al. CMTM7 inhibits breast cancer progression by regulating Wnt/beta-catenin signaling. Breast Cancer Res 25:22 (2023) PMID:36829181
